Pathway: exopolysaccharide biosynthesis
Organism: Acinetobacter johnsonii

Class: Glycan metabolism

Member: Tyrosine-protein kinase ptk, gene ptk, UniProt O52788, EC 2.7.10.-
  L-tyrosyl-[protein] + ATP = O-phospho-L-tyrosyl-[protein] + ADP + H(+) [RHEA:10596]
  Cofactors: Mg(2+), Mn(2+)
  Location: Cell inner membrane; Multi-pass membrane protein
  Function: May be involved in the production and the transport of exopolysaccharides.
Member: Low molecular weight protein-tyrosine-phosphatase Ptp, gene ptp, UniProt O52787, EC 3.1.3.48
  O-phospho-L-tyrosyl-[protein] + H2O = L-tyrosyl-[protein] + phosphate [RHEA:10684]
  Regulation: Inhibited by ammonium molybdate, sodium orthovanadate, N-ethylmaleimide and iodoacetic acid.
  Function: Dephosphorylates ptk. May be involved in the production and the transport of exopolysaccharides.
